4-hydroxyestradiol
Mus musculus, Comparative Toxicogenomics Database, MeSH C014036

4-hydroxyestradiol results in increased expression of mRNA:
- Ltf (PMID 9371753)
- Pgr (PMID 9607801)

Interactions in context:
- 4-hydroxyestradiol promotes the reaction [Tetrachlorodibenzodioxin results in increased activity of CYP1A1 protein] (PMID 12093619)
